Pathway figure: Diagnostic Value of Plasma miR-145 and miR-185 as Targeting of the APRIL Oncogene in the B-cell Chronic Lymphocytic Leukemia
Paper: Diagnostic Value of Plasma miR-145 and miR-185 as Targeting of the APRIL Oncogene in the B-cell Chronic Lymphocytic Leukemia. Malihe Bagheri, et al. Asian Pac J Cancer Prev. 2021 Jan;22(1):111-117. PMC8184163, F4
Possible Homo sapiens genes, matched automatically to the figure's text: TNFRSF17, TNFSF13, ANP32B, TNFRSF13B, NFATC1, NFATC2, NFATC3, NFATC4, NFAT5, NFKB1, TNFSF13B, TNFRSF13C

Caption: Schematic Representation of the NF-kB Signaling Pathway Activated by APRIL Ligand in the CLL Cells
